Pathway figure: HIV-1 Activates Macrophages Independent of Toll-Like Receptors
Paper: HIV-1 Activates Macrophages Independent of Toll-Like Receptors. Joseph N. Brown, et al. PLoS One. 2008;3(12):e3664. PMC2585009, F4
Possible Homo sapiens genes, matched automatically to the figure's text: TNF, FGFR1, TRADD, DAXX, TRAF2, MINK1, PAK1, YWHAE, GRB2, PAK2, PRKCG, MAP3K12, MAP3K11, MAP3K4, MAP3K3, MAP2K3, MAP2K2, MAP2K7, DUSP7, MAPK1, MAPK3, MAPK8, MAPK14, MAPK7, STAT1, ATF2, SP1, MAPKAPK3, TNFRSF6B, ADRA2A, RGS4, MAPKAPK5, MAPK8IP1

Caption: (A) Diagram describing MAPK pathway including altered genes and proteins following 2 days HIV-1 treatment. Factors increased in expression by HIV-1 treatment are red and factors expressed at lower levels by virus are green. Ovals represent factors altered at the RNA level, diamonds are factors modulated at the protein level, and hexagons are factors altered at both RNA and protein levels. Signaling hubs are depicted with a yellow border. (B) Expression profiles of genes involved in MAPK signaling and altered by virus treatment over 7 days are displayed in a heat map. Heat map includes Entrez Gene identification number and the expression cluster that the gene belongs to. Red indicates expression profiles above the mean, black equal to the mean, and green represents values below the level of the mean. (C) PowerBlot of MAPK proteins altered in macrophages by HIV-1 treatment. The signal intensity ratio of HIV-treated to mock-treated for each protein is indicated above the blot.
